Paxilline + 2 Dimethylallyl diphosphate <=> 21,22-Diprenylpaxilline + 2 Diphosphate
KEGG reaction R10360

Equation
Paxilline + 2 Dimethylallyl diphosphate <=> 21,22-Diprenylpaxilline + 2 Diphosphate

Compounds
* Diphosphate (C00013, H4P2O7)
* Dimethylallyl diphosphate (C00235, C5H12O7P2)
* Paxilline (C13782, C27H33NO4)
* 21,22-Diprenylpaxilline (C20561, C37H49NO4)

Substrate-product pairs
* Paxilline / 21,22-Diprenylpaxilline (RC03139)

Pathways
* Indole diterpene alkaloid biosynthesis (map00403)
* Biosynthesis of secondary metabolites (map01110)

Orthologs
* dimethylallyldiphosphate transferase (PAXD, K18390)
